Organism: Mus musculus
Source: miRTarBase
Content: experimentally tested microRNA to target interactions; genes are those of the organism named

Repressed targets with strong evidence (2):
- Fn1 (fibronectin 1): qRT-PCR, Western blot; PMID 27996039
- Rap2a (RAS related protein 2a): Luciferase reporter assay, Western blotting (site AGTGTCACTTAAAGAATCCAC); PMID 32024547

microRNA: mmu-miR-140-3p
